Urdamycin biosynthetic gene cluster (DoBISCUIT) (part 1 of 2)

Organism: Streptomyces fradiae; strain Tü2717

Genes, in cluster order
- Urd_00010 (AF164961 238-684, +): putative HxlR family transcriptional regulator. 4.1 transcriptional regulator
- Urd_00020 (AF164961 1822-755, -): hypothetical protein. 5.4 hypothetical protein
  note: Urd-Orf355
- urdGT1a (Urd_00030, AF164961 3332-4612, +): L-rhodinose glycosyltransferase. C-12b OH group; 2.3 modification addition of sugar moiety
  note: UrdGT1a; uses TTG start codon
  PMID 10662691: Function of glycosyltransferase genes involved in urdamycin A biosynthesis. (Chem Biol. , 2000) PMID 11094336: The NDP-sugar co-substrate concentration and the enzyme expression level influence the substrate specificity of glycosyltransferases: cloning and characterization of deoxysugar biosynthetic genes of the urdamycin biosynthetic gene cluster. (Chem Biol. , 2000) Curator's comment: UniProtで登録されている[PMID: 10658661](2000)にurdGT1aについての記載はない。 -- [PMID: 10662691](2000) [PMID: 11094336](2000) urdamycin clusterに含まれるglycosyltransferase候補genes=urdGT1a, urdGT1b, urdGT1cについて、mutant作成、相補実験における蓄積産物解析を行い、各機能割り当てが確定されている。 UrdGT1aは、urdamycin A生合成においてC-12bのhydroxy基にL-rhodinoseを付着するO-glycosyltransferaseである。 C-9にあるtrisaccharideでもL-rhodinoseを付着するglycosyltransferase(UrdGT1c)が作用するが、UrdGT1aはこれを代替しない。
- urdGT1b (Urd_00040, AF164961 4629-5795, +): D-olivose glycosyltransferase. C-9 trisaccharide 3rd D-olivose; 2.3 modification addition of sugar moiety
  note: UrdGT1b
  PMID 10662691: Function of glycosyltransferase genes involved in urdamycin A biosynthesis. (Chem Biol. , 2000) PMID 11094336: The NDP-sugar co-substrate concentration and the enzyme expression level influence the substrate specificity of glycosyltransferases: cloning and characterization of deoxysugar biosynthetic genes of the urdamycin biosynthetic gene cluster. (Chem Biol. , 2000) PMID 11410375: Two sequence elements of glycosyltransferases involved in urdamycin biosynthesis are responsible for substrate specificity and enzymatic activity. (Chem Biol. , 2001) Curator's comment: UniProtで登録されている[PMID: 10658661](2000)に、urdGT1bについての記載はない。 --- [PMID: 10662691](2000) [PMID: 11094336](2000) urdamycin clusterに含まれるglycosyltransferase候補genes=urdGT1a, urdGT1b, urdGT1cについて、mutant作成、相補実験における蓄積産物解析を行い、各機能割り当てが確定されている。 UrdGT1bは、urdamycin A生合成において9-positionでの3糖側鎖3番目にあるD-olivoseの付着を担うO-glycosyltransferaseである。 -- [PMID: 11410375](2001) アミノ酸を91%共有しているUrdGT1b and UrdGT1cの基質特異性の違いに関する検討。 nucleotide sugarとacceptor substrateの特異性を決定するのはN末である。
- urd-Int (Urd_00050, AF164961 7048-5846, -): putative transposase. 5.1 general function
  note: Urd-Int; uses GTG start codon
- urdGT1c (Urd_00060, AF164961 7262-8437, +): L-rhodinose glycosyltransferase. C-9 trisaccharide 2nd L-rhodinose; 2.3 modification addition of sugar moiety
  note: UrdGT1c
  PMID 10662691: Function of glycosyltransferase genes involved in urdamycin A biosynthesis. (Chem Biol. , 2000) PMID 11094336: The NDP-sugar co-substrate concentration and the enzyme expression level influence the substrate specificity of glycosyltransferases: cloning and characterization of deoxysugar biosynthetic genes of the urdamycin biosynthetic gene cluster. (Chem Biol. , 2000) PMID 11410375: Two sequence elements of glycosyltransferases involved in urdamycin biosynthesis are responsible for substrate specificity and enzymatic activity. (Chem Biol. , 2001) Curator's comment: UniProtで登録されている[PMID: 10658661](2000)に、urdGT1cについての記載はない。 --- [PMID: 10662691](2000) [PMID: 11094336](2000) urdamycin clusterに含まれるglycosyltransferase候補genes=urdGT1a, urdGT1b, urdGT1cについて、mutant作成、相補実験における蓄積産物解析を行い、各機能割り当てが確定されている。 UrdGT1cは、urdamycin A生合成においてC-9での3糖側鎖2番目にあるL-rhodinoseの付着を担うO-glycosyltransferaseである。 3糖側鎖3番目にL-rhodinoseを持つurdamycin O, urdamycin Nの形成にも関与する。 urdamycin AなどはC-12bにも同じL-rhodinoseが付着するが、これを担うのはUrdGT1aであり、UrdGT1cは代替しない。 -- [PMID: 11410375](2001) アミノ酸を91%共有しているUrdGT1b and UrdGT1cの基質特異性の違いに関する検討。 nucleotide sugarとacceptor substrateの特異性を決定するのはN末である。
- urdK (Urd_00070, AF164961 9120-8557, -): putative TetR family transcriptional regulator. 4.1 transcriptional regulator
  note: UrdK
  PMID 10658661: Two new tailoring enzymes, a glycosyltransferase and an oxygenase, involved in biosynthesis of the angucycline antibiotic urdamycin A in Streptomyces fradiae Tu2717. (Microbiology. , 2000) Curator's comment: urdamycin生合成clusterの追加クローニング。 urdKについては配列解析のみ。 UrdKはregulatory genesに似ている。 S.cyanogenus S136_LanKにid53% Related Reference ACC Q9ZGB7 NITE Lando_00230 PmId PMID 18537830: Coordination of export and glycosylation of landomycins in Streptomyces cyanogenus S136. (FEMS Microbiol Lett. , 2008) PMID 20583594: Properties of lanK-based regulatory circuit involved in landomycin biosynthesis in Streptomyces cyanogenus S136. (Genetika. , 2010) Curator's comment: Blast 10th, id53%, 2e-49 Streptomyces cyanogenus_lanK LanK -- [PMID:18537830](2008) 反対向きの遺伝子ペア TetR-family regulator (lanK) and efflux protein (lanJ)の特徴づけ。 lanJ過剰発現株は外因的に加えたlandomycin A and Dへの抵抗性が増す。 lanK過剰発現株はlandomycins Aへの抵抗性が低い。 よって提唱されている通りLanJはlandomycinsを排出して抵抗性をもたらすefflux proteinであり、LanKはlanJを支配下に置くrepressorである。 また、各mutantはlandomycin D(糖側鎖がdisaccharide)を蓄積する。 lanJとその下流にあるNDP-L-rhodinose biosynthetic gene_lanZ1は同一転写unitの可能性あり。 lanK破壊mutantは、lanJ or lanZ1どちらかの発現ではlandomycin A産生を回復しない。 よってLanKは、landomycins排出を担うlanJと、ladomycin D→landomycin Aへの変換に関与するいくつかの下流遺伝子を抑制している。 LanKを精製してbinding assay実施。 LanKはlanKJpに結合し、lanK自身を結合しない。 landomycin A, B, EはLanK-DNA bindingをなくすが、landomycin Dは高濃度でも影響しない。 landomycin Aがvivoでの効率的なLanK ligandであると確認。 -- [PMID:20583594](2010) LanKはoligomerとして機能する。 LanKは様々なlandomycinsを認識でき、landom
- urdJ (Urd_00080, AF164961 9248-10825, +): putative drug resistance transporter. 4.3 transport
  note: UrdJ
  PMID 10658661: Two new tailoring enzymes, a glycosyltransferase and an oxygenase, involved in biosynthesis of the angucycline antibiotic urdamycin A in Streptomyces fradiae Tu2717. (Microbiology. , 2000) Curator's comment: urdamycin生合成clusterの追加クローニング。 urdJについては配列解析のみ。 UrdJ, UrdJ2はtransportersに似ている。 Streptomyces cyanogenus S136_LanJに最も似ている。 Related Reference ACC Q9ZGB6 NITE Lando_00240 PmId PMID 18537830: Coordination of export and glycosylation of landomycins in Streptomyces cyanogenus S136. (FEMS Microbiol Lett. , 2008) Curator's comment: Blast 18th, id55%, 1e-130 Streptomyces cyanogenus_lanJ LanJ 反対向きの遺伝子ペア TetR-family regulator (lanK) and efflux protein (lanJ)の特徴づけ。 lanJ過剰発現株は外因的に加えたlandomycin A and Dへの抵抗性が増す。 lanK過剰発現株はlandomycins Aへの抵抗性が低い。 よって提唱されている通りLanJはlandomycinsを排出して抵抗性をもたらすefflux proteinであり、 LanKはlanJを支配下に置くrepressorである。 lanJ過剰発現株はlandomycin A and B産生が減り、D(disaccharide)が1.5倍に増えた。 これは未熟な前駆体が排出されてしまうためだと説明されている。
- urdO (Urd_00090, AF164961 10886-11479, +): putative oxidoreductase. 5.1 general function
  PMID 10658661: Two new tailoring enzymes, a glycosyltransferase and an oxygenase, involved in biosynthesis of the angucycline antibiotic urdamycin A in Streptomyces fradiae Tu2717. (Microbiology. , 2000) Curator's comment: urdamycin生合成clusterの追加クローニング。 urdOについては配列解析のみ。 short-chain alcohol dehydrogenase familyに属すると示唆される。 NAD(P)Hdependent dehydrogenasesに共通するmotifを持つLanO、LanZ4によく似ている。 urdamycinのpolyketide部分の生合成のときにreductaseとして働くかもしれない。 Related Reference ACC Q9ZGB0 NITE Lando_00300 PmId PMID 15812784: Generation of novel landomycins M and O through targeted gene disruption. (Chembiochem. , 2005) PMID 22454092: Elucidation of post-PKS tailoring steps involved in landomycin biosynthesis. (Org Biomol Chem. , 2012) Curator's comment: Blast 27th, id57%, 1e-53 Streptomyces cyanogenus_lanZ4 Reductase homolog LanZ5とtwo-component monooxygenase systemを形成している。 monooxygenase_LanZ5にFMNH2を供給するNADPH-dependent FMN reductase. -- [PMID:15812784](2005) lanGT3, Z2, Z3, GT4, Z4, Z5にpolar effectが起きる株作成。 この株は側鎖に2つの糖を含み、11-OHを欠くlandomycin F産生。 この株をlanZ4 and lanZ5で補完すると11-OHのあるlandomycin D産生。 lanZ4 and lanZ5以外で補完するとlandomycins F, M, O(すべて11-OHなし)産生。 landomycin M and Oは6-OHも欠いているが、これはC-11 OH基欠損によるnegativeな影響の可能性あり。 -- [PMID: 22454092](2012) PKS後仕立て反応に関与するとされるLanM2, E, V, Z4, Z5に関する調査。 lanZ4 and lanZ5はlan clusterで翻訳共役。 LanZ4が還元したcofactorをLanZ5が利用する共依存であると仮定。 S. lividans TK64においてminimal PKSと共にgenesを発現して産物解析。 minimal PKS + lanZ4 + lanZ5 → UWM6(PKSのみと同じ) よってPKSの直後の反応ではない。 各genesをE.coliで発現、精製して活性測定。 FMN and NA
- urdE (Urd_00100, X87093 11812-13299, +): C-12/C-12b hydroxylase. 3.1 modification hydroxylation
  PMID 7592377: Cloning and characterization of a polyketide synthase gene from Streptomyces fradiae Tu2717, which carries the genes for biosynthesis of the angucycline antibiotic urdamycin A and a gene probably involved in its oxygenation. (J Bacteriol. , 1995) PMID 10658661: Two new tailoring enzymes, a glycosyltransferase and an oxygenase, involved in biosynthesis of the angucycline antibiotic urdamycin A in Streptomyces fradiae Tu2717. (Microbiology. , 2000) PMID 22633416: Tailoring enzymes involved in the biosynthesis of angucyclines contain latent context-dependent catalytic activities. (Chem Biol. , 2012) Curator's comment: [PMID: 7592377](1995) urdEFABCDを含むcosmid purd8をS.lividans TK24へ導入すると、urdamycin抵抗性を獲得。 TCM産生株S. glaucescens GLA.OでurdEを過剰発現すると、主に6-hydroxy TCM Cを産生。TCM Cとその中間体も少量みられる。 逆に、urdamycin産生株S.fradiae Tu2717へ完全なtcm clusterを導入しても、 6-hydroxy TCM Cの産生が見られることが既に報告されている。 TCM C生合成においては6-hydroxylationを担うことがわかるが、urdamycin生合成においてはC-12bでの酸素付加に関連しそうだが遺伝子破壊実験が必要、と言っている。 --- [PMID: 10658661](2000) urd cluster内にあるもうひとつのoxygenase候補UrdMに関する報告。 酸素分子に由来する(oxygenaseが作用する)のは、C-12とC12bの酸素。 urdM(-)mutantで蓄積するrabelomycinは、C-4a-OHとC-12b-O-sugarがない。 4a-OHのOは酸素分子由来ではないので、UrdMが関与するのはC-12bのほう。 よって消去法で、UrdEはC-12でのoxygenationに関与することがわかるとしている。 --- [PMID: 22633416](2012) 精製されたUrdEは、PgaEについて[PMID: 21595438]で述べられているように、2つの分離したNADPH/O2-dependent stepsで2,3-dehydro-UWM6を変換する。 UrdEは、UrdMのSDR domain UrdMredとの共役反応で2,3-dehydro-UWM6 → gaudimycin Cへ変換。 よって生合成順序は UrdE(C-12 hydroxylation)-UrdE(C-12b hydr
- urdF (Urd_00110, X87093 13313-13639, +): putative cyclase. angucycline; 3.4 other modification
  PMID 7592377: Cloning and characterization of a polyketide synthase gene from Streptomyces fradiae Tu2717, which carries the genes for biosynthesis of the angucycline antibiotic urdamycin A and a gene probably involved in its oxygenation. (J Bacteriol. , 1995) Curator's comment: urdEFABCDを含むcosmid purd8をS.lividans TK24へ導入すると、urdamycin抵抗性を獲得。 AA配列解析で、urdFはS. coelicolor whiE locus_ORFVIIやS. glaucescens TcmI proteinに高い類似性あり。 TcmIは、4つめの環のcyclizationを触媒してTcm F2→TCM F1形成するタンパク。 Related Reference ACC Q9XCV6 NITE Jado_00070 PmId PMID 11520231: Production of aromatic minimal polyketides by the daunorubicin polyketide synthase genes reveals the incompatibility of the heterologous DpsY and JadI cyclases. (J Nat Prod. , 2001) Curator's comment: Blast 3rd, id80%, 3e-45 Streptomyces venezuelae_jadI Jadomycin polyketide synthase cyclase -- [PMIDなし]Functional Characterization of the jadI Gene As a Cyclase Forming Angucyclinones. J. Am. Chem. Soc., 1999; 121, 1786-1794 jad genes + jadI があるときのみangucyclinones(UWM6, rabelomycin)が形成された。 tcm genes + jadI ではできない。 -- [PMID: 11520231](2001) jadomycinと同様に9-keto還元されたpolyketideから合成されるDNRのcyclase DpsYとと比較検討。 tcmI のときと同様の結果。 -- どちらの論文でも提唱経路でJadI に割り当てられているのは、3rd+4th ring形成と、UWM6の4a-dehydrationだが、後の報告で4a-dehydrationはJadHが担うことがわかっている。 ACC Q93LY5 PmId PMID 12654660: Engineering anthracycline biosynthesis toward angucyclines. (Antimicrob Agents Chemother. , 2003) Curator's comment: Blast 14th, id77%, 1e-41 Streptomyces sp. PGA64_pgaF Polyketide cyclase PgaF a
- urdA (Urd_00120, X87093 13636-14916, +): polyketide synthase beta-ketoacyl synthase subunit. type II PKS; 1.1 PKS
  note: gtg start
  domain order (lower case is inactive): KS
  PMID 7592377: Cloning and characterization of a polyketide synthase gene from Streptomyces fradiae Tu2717, which carries the genes for biosynthesis of the angucycline antibiotic urdamycin A and a gene probably involved in its oxygenation. (J Bacteriol. , 1995) Curator's comment: urdEFABCDを含むcosmid purd8をS.lividans TK24へ導入すると、urdamycin抵抗性を獲得。 urdamycin産生株S.fradiae Tu2717染色体から、urdE-C末+urdFABを含むfragment g領域を削除するとurdamycin産生不可。 AA配列解析で、UrdAはPKS gene clustersのbeta-ketoacyl synthasesに高い類似性あり。 UrdAとUrdBはid36%で似ているが、UrdBにはないactive site cysteineをUrdAは持っている。 TcmK ketoacyl synthase or TcmL chain length factorのどちらかを障害してtetracenomycin C非産生にしたStreptomyces glaucescensのmutantで、urdFABを異種性発現したらどちらのmutantも相補され、tetracenomycin Cを産生できた。
- urdB (Urd_00130, X87093 14913-16139, +): polyketide synthase chain length factor subunit. type II PKS; 1.1 PKS
  note: gtg start
  domain order (lower case is inactive): CLF
  PMID 7592377: Cloning and characterization of a polyketide synthase gene from Streptomyces fradiae Tu2717, which carries the genes for biosynthesis of the angucycline antibiotic urdamycin A and a gene probably involved in its oxygenation. (J Bacteriol. , 1995) PMID 14734170: Expression of the landomycin biosynthetic gene cluster in a PKS mutant of Streptomyces fradiae is dependent on the coexpression of a putative transcriptional activator gene. (FEMS Microbiol Lett. , 2004) Curator's comment: [PMID: 7592377](1995) urdEFABCDを含むcosmid purd8をS.lividans TK24へ導入すると、urdamycin抵抗性を獲得。 urdamycin産生株S.fradiae Tu2717染色体から、urdE-C末+urdFABを含むfragment g領域を削除するとurdamycin産生不可。 AA配列解析で、UrdBは芳香族PKS gene clustersのCLFに似ている。 UrdAとUrdBはid36%で似ているが、UrdBはactive site cysteineを持っていない。 TcmK ketoacyl synthase or TcmL chain length factorのどちらかを障害してtetracenomycin C非産生にしたStreptomyces glaucescensのmutantで、urdFABを異種性発現したらどちらのmutantも相補され、tetracenomycin Cを産生できた。 -- [PMID: 14734170](2004) landomycin生合成clusterに関する論文だが、ホスト株としてStreptomyces fradiae Tu2717のPKS破壊mutant株(urdB and Cが不完全。urdamycin Aを産生できない。)を使用している。
- urdC (Urd_00140, X87093 16247-16516, +): polyketide synthase acyl carrier protein subunit. type II PKS; 1.1 PKS
  domain order (lower case is inactive): ACP
  PMID 7592377: Cloning and characterization of a polyketide synthase gene from Streptomyces fradiae Tu2717, which carries the genes for biosynthesis of the angucycline antibiotic urdamycin A and a gene probably involved in its oxygenation. (J Bacteriol. , 1995) PMID 14734170: Expression of the landomycin biosynthetic gene cluster in a PKS mutant of Streptomyces fradiae is dependent on the coexpression of a putative transcriptional activator gene. (FEMS Microbiol Lett. , 2004) Curator's comment: [PMID: 7592377](1995) urdEFABCDを含むcosmid purd8をS.lividans TK24へ導入すると、urdamycin抵抗性を獲得。 AA配列解析で、urdCは多くのpolyketide産生者のACPに高い類似性あり。 -- [PMID: 14734170](2004) landomycin生合成clusterに関する論文だが、ホスト株としてStreptomyces fradiae Tu2717のPKS破壊mutant株(urdB and Cが不完全。urdamycin Aを産生できない。)を使用している。
- urdD (Urd_00150, X87093 16689-17474, +): putative polyketide C-9 ketoreductase. 3.3 modification reduction
  PMID 7592377: Cloning and characterization of a polyketide synthase gene from Streptomyces fradiae Tu2717, which carries the genes for biosynthesis of the angucycline antibiotic urdamycin A and a gene probably involved in its oxygenation. (J Bacteriol. , 1995) Curator's comment: urdEFABCDを含むcosmid purd8をS.lividans TK24へ導入すると、urdamycin抵抗性を獲得。 AA配列解析で、urdDは芳香族polyketide gene clusterのKRsに高い類似性あり。 それらは新生polyketide鎖のC-9 keto基の還元に関与している。 Related Reference ACC Q56166 NITE Jado_00110 PmId PMID 7881555: Cloning and characterization of polyketide synthase genes for jadomycin B biosynthesis in Streptomyces venezuelae ISP5230. (Microbiology. , 1994) PMID 9224566: Iterative type II polyketide synthases, cyclases and ketoreductases exhibit context-dependent behavior in the biosynthesis of linear and angular decapolyketides. (Chem Biol. , 1997) Curator's comment: Blast 5th, id84%, 1e-123 Streptomyces venezuelae_ORF5(jadE) Ketoreductase -- [PMID:7881555](1994) ORF5(=jadEに相当)は配列解析からketoreductaseであると提唱されている。 ORF2-ORF4領域(ORF5も含まれる)を含んだplasmidの染色体DNAへの組み込みは、jadomycin B産生を激しく抑制したが、成長や胞子色素沈着には影響なし。 -- [PMID: 9224566](1997) minimal PKS + KR + CYCをjadomycin, daunorubicin, tetracenomycinのgenesで構成し、 そのplasmid発現株での産物を解析。 JadEはdecaketideだけでなく、octaketideも還元できる。
- urdL (Urd_00160, AF164960 17491-18426, +): putative cyclase/dehydratase. 1st ring; 3.4 other modification
  note: UrdL
  PMID 10658661: Two new tailoring enzymes, a glycosyltransferase and an oxygenase, involved in biosynthesis of the angucycline antibiotic urdamycin A in Streptomyces fradiae Tu2717. (Microbiology. , 2000) Curator's comment: urdamycin生合成clusterの追加クローニング。 urdLについては配列解析のみ。 UrdLは異なる生物でaromatasesに割り当てられているタンパクに似ている。 LanL、JadOrf4など抗生物質生合成における1st ringの芳香環化を触媒するとされるcyclases(aromatases)に相同性高い。 Related Reference ACC Q56167 NITE Jado_00120 PmId PMID 7881555: Cloning and characterization of polyketide synthase genes for jadomycin B biosynthesis in Streptomyces venezuelae ISP5230. (Microbiology. , 1994) PMID 9224566: Iterative type II polyketide synthases, cyclases and ketoreductases exhibit context-dependent behavior in the biosynthesis of linear and angular decapolyketides. (Chem Biol. , 1997) Curator's comment: Blast 2nd, id85%, 1e-145 Streptomyces venezuelae_jadD Bifunctional cyclase/dehydrase -- [PMID:7881555](1994) ORF4(=jadDに相当)は配列解析からbifunctional cyclase/dehydraseであると提唱されている。 ORF2-ORF4領域を含んだplasmidの染色体DNAへの組み込みは、jadomycin B産生を激しく抑制したが、成長や胞子色素沈着には影響なし。 -- [PMID: 9224566](1997) minimal PKS + KR + CYCをjadomycin, daunorubicin, tetracenomycinのgenesで構成し、 そのplasmid発現株での産物を解析。 JadD, DpsFの両cyclasesは、C-9で還元されたdecaketidesの位置特異的なfirst-ring cyclase/dehydrasesであることが示された。